# Holliday junction ATP-dependent DNA helicase ruvA (ruvA, b1861, UniProt P0A809)

Organism: Escherichia coli K-12 MG1655
Location: Cytoplasmic
General function: Replication, recombination and repair
Specific function: The ruvA-ruvB complex in the presence of ATP renatures cruciform structure in supercoiled DNA with palindromic sequence, indicating that it may promote strand exchange reactions in homologous recombination. RuvAB is an helicase that mediates the Holliday junction migration by localized denaturation and reannealing. RuvA stimulates, in the presence of DNA, the weak ATPase activity of ruvB. Binds both single- and double-stranded DNA (dsDNA). Binds preferentially to supercoiled rather than to relaxed dsDNA

## Metabolites
Adenosine triphosphate; ADP; Inorganic phosphate; Water

## Gene Ontology
Component: DNA helicase complex; Holliday junction helicase complex; macromolecular complex; protein complex
Function: adenyl nucleotide binding; adenyl ribonucleotide binding; ATP binding; binding; catalytic activity; DNA binding; DNA helicase activity; four-way junction helicase activity; helicase activity; hydrolase activity; hydrolase activity, acting on acid anhydrides; hydrolase activity, acting on acid anhydrides, in phosphorus-containing anhydrides; nucleic acid binding; nucleoside binding; nucleoside-triphosphatase activity; purine nucleoside binding; pyrophosphatase activity
Process: cellular macromolecule metabolic process; DNA metabolic process; DNA recombination; DNA repair; macromolecule metabolic process; metabolic process

## References
PMID 3279394, PMID 9278503, PMID 9628481, PMID 16738553, PMID 9097040, PMID 9493263, PMID 10772859, PMID 8832889, PMID 2842314, PMID 1885548, PMID 8433990, PMID 9442895